Regulon: NtrC regulon
Organism: Acidovorax sp. JS42
Source: RegPrecise 3
Regulator type: Transcription factor
Regulation mode: activator (repressor)
Size: 14 genes in 5 operons
Method: comparative genomics reconstruction; positions are relative to the first gene's start codon
Biological process: Nitrogen assimilation
Effector: Phosphorylated NtrB, signal histidine kinase
Regulator family: Fis
Regulator locus tag: Ajs_1192
Regulog: NtrC - Comamonadaceae

Regulated operons:
Operon CHP02001-glnK-amtB
  Site: TGCACCAGGCTGGTGCG at -155 (score 5)
  CHP02001 (Ajs_0162): Conserved hypothetical protein CHP02001
  glnK (Ajs_0163): Nitrogen regulatory protein P-II
  amtB (Ajs_0164): Ammonium transporter
Operon glnA-ntrZ-ntrB-ntrC
  Sites: TGCACCAAACGGGTGCA at -206 (score 5.7); TGCACGCGTTTGGTGCG at -134 (score 5.1)
  glnA (Ajs_1189): Glutamine synthetase type I (EC 6.3.1.2)
  ntrZ (Ajs_1190): Conserved hypothetical signal peptide protein
  ntrB (Ajs_1191): putative nitrogen regulation protein NR(II)
  ntrC (Ajs_1192): Nitrogen regulation protein NR(I), Fis family
Operon ybiB-cysG
  Site: GGCACCACTGCGGTGCA at -120 (score 4.6)
  ybiB (Ajs_2842): Conserved hypothetical protein
  cysG (Ajs_2843): Uroporphyrinogen-III methyltransferase (EC 2.1.1.107)
Operon nrtA-nrtB-nrtC
  Site: TGCACAAATGCGGTGCA at -314 (score 5)
  nrtA (Ajs_2831): Nitrate ABC transporter, substrate-binding component
  nrtB (Ajs_2832): Nitrate ABC transporter, permease component
  nrtC (Ajs_2833): Nitrate ABC transporter, ATP-binding component
Operon nasD-nasE
  Site: TGCACCACGGCGGTGCG at -328 (score 4.5)
  nasD (Ajs_2839): Nitrite reductase, large subunit (EC 1.7.1.4)
  nasE (Ajs_2840): Nitrite reductase, small subunit (EC 1.7.1.4)
